Organism: Parasynechococcus marenigrum (strain WH8102)

Sub-pathway: 3-deoxy-D-manno-octulosonate from D-ribulose 5-phosphate
Step 2 of 3: 2-dehydro-3-deoxyphosphooctonate aldolase, gene kdsA (SYNW0180), UniProt Q7U9S3, EC 2.5.1.55
  D-arabinose 5-phosphate + phosphoenolpyruvate + H2O = 3-deoxy-alpha-D-manno-2-octulosonate-8-phosphate + phosphate [RHEA:14053]
  Location: Cytoplasm
  Evidence for the pathway: by sequence model

Pathway: 3-deoxy-D-manno-octulosonate biosynthesis (carbohydrate biosynthesis) in Parasynechococcus marenigrum (strain WH8102).
